Reaction: (9Z)-octadecenoyl-CoA (MNXM1364155) + 1-(9Z-octadecenoyl)-sn-glycero-3-phosphoethanolamine (MNXM32955) = CoA (MNXM727276) + 1,2-di-(9Z-octadecenoyl)-sn-glycero-3-phosphoethanolamine (MNXM737425)
Mass and charge balanced.

The same reaction in each source database:
- MetaCyc: oleoyl-CoA + 1-(oleoyl)-sn-glycero-3-phosphoethanolamine <=> 1-18:1-2-18:1-phosphatidylethanolamine + coenzyme A
- Rhea: 1-(9Z-octadecenoyl)-sn-glycero-3-phosphoethanolamine + (9Z)-octadecenoyl-CoA = 1,2-di-(9Z-octadecenoyl)-sn-glycero-3-phosphoethanolamine + CoA
- ModelSEED: cis-octadec-9-enoyl-coa + 1-(9Z-octadecenoyl)-sn-glycero-3-phosphoethanolamine = CoA + 1,2-(9Z-octadecenoyl)-sn-glycero-3-phosphoethanolamine

Names: 1-acylglycerophosphocholine O-acyltransferase
EC numbers: 2.3.1.23 (1-acylglycerophosphocholine O-acyltransferase)
Source identifiers: MetaCyc RXN-15036, Rhea 37499, ModelSEED rxn42501
MetaNetX MNXR119095
